Thioacetamide (part 2 of 9)
Rattus norvegicus, Comparative Toxicogenomics Database, MeSH D013853

- Rrp15, Rrp1b, Rrp9, Rtkn, Rtn4, Rundc1, Rundc3a, Ruvbl1, Ruvbl2, S100a10, S100a11, S100a11l1, Sacs, Samd4a, Samd4b, Samd9l, Sbno1, Scamp5, Scarb2, Scd, Scg3, Sdad1, Sdcbp, Sec23ip, Senp1, Septin2, Septin8, Serinc2, Serpinb6a, Serpinb9, Setd4, Setd7, Setx, Sf3a3, Sgcb, Sgk3, Sgms2, Sh3bp4, Sh3rf1, Shcbp1, Shq1, Shtn1, Sik2, Sike1, Sinhcaf, Sirpa, Sirt7, Skil, Slain1, Slain2, Slc15a5, Slc16a1, Slc16a6, Slc1a5, Slc1a6, Slc20a1, Slc22a1, Slc22a15, Slc23a3, Slc25a19l1, Slc25a24, Slc25a28, Slc25a4, Slc25a43, Slc2a6, Slc34a2, Slc35d2, Slc35e3, Slc38a11, Slc39a10, Slc39a5, Slc3a1, Slc3a2, Slc40a1, Slc41a1, Slc5a9, Slc66a3, Slc7a5, Slx4, Smad1, Smarcd1, Smc5, Smg5, Smn1, Smpdl3b, Smyd2, Smyd5, Snapc1, Snorc, Snrpc, Snrpn, Sntb1, Snx10, Snx12, Snx16, Snx6, Snx8, Soat1, Socs4, Sort1, Sowahc, Spag5, Spata17, Spata2, Spata6, Spata7, Spats2, Spc24, Spdl1, Spef1, Spin2a, Spin4, Spint1, Spire2, Spopl, Sprtn, Spsb1, Spsb4, Sptlc2, Sqle, Srd5a3, Srfbp1, Srpk1, Ssh3, St14, St6galnac2, Stam, Stam2, Stat6, Stau2, Stk11ip, Stk17b, Stk3, Stk35, Stk39, Stmn1, Stxbp1, Suco, Sugp2, Sult2a2, Sult2a6, Sult2b1, Susd1, Susd2, Suv39h2, Svop, Synj2, Synpo, Sytl3, Tacc2 (PMID 23411599)
- Taf1c, Taf1d, Taf4b, Taf9, Tagln2, Tasor2, Tatdn2, Tbc1d1, Tbc1d19, Tbc1d30, Tbcel, Tbl1x, Tbl1xr1, Tbl3, Tbrg1, Tbxa2r, Tcaf1, Tceal1, Tceal9, Tcerg1, Tcf20, Tcfl5, Tcp1, Tcp11l1, Tctn3, Tdg, Tead1, Tex10, Tex9, Tfcp2l1, Tfrc, Tgif1, Tgm1, Thap4, Thbs1, Them4, Thnsl1, Thoc6, Thop1, Thumpd3, Tjp1, Tjp2, Tlcd1, Tlcd3a, Tm4sf19, Tma16, Tmbim1, Tmem116, Tmem120a, Tmem138, Tmem139, Tmem144, Tmem14a, Tmem151a, Tmem171, Tmem18, Tmem184b, Tmem237, Tmem245, Tmem26, Tmem41a, Tmem43, Tmem54, Tmem67, Tmprss2, Tmsb10, Tmx1, Tnfrsf10b, Tnfrsf11b, Tnfrsf12a, Tnfrsf21, Tnk1, Tnpo1, Tonsl, Topaz1, Tox3, Tp53, Tp53bp1, Tpm1, Tpm4, Traf3, Traf4, Trim13, Trim28, Trim32, Trim37, Trip10, Trip13, Trit1, Trmt1, Trmt10a, Trmt10b, Trmt11, Trmt5, Trmt6, Trmt61a, Trmu, Trpc1, Trub1, Tsc22d1, Tsc22d2, Tsc22d4, Tspan17, Tspan6, Tspo, Ttc12, Ttc9, Ttf2, Ttll1, Ttll4, Ttpal, Tubb5, Tubb6, Tube1, Tubgcp2, Tusc3, Tyms, Tyw3, Uba6, Ube2t, Ubxn11, Ubxn2b, Uck2, Ugcg, Ugdh, UGT1A6, Ugt2b7, Uhrf1, Umps, Unc13b, Unc45a, Unc5b, Unc5cl, Upf2, Uprt, Urb1, Urb2, Uri1, Usp10, Usp22, Usp3, Usp31, Usp43, Usp53, Uspl1, Utp15, Utp18, Utp20, Utp4, Utp6 (PMID 23411599)
- Vars1, Vasp, Vat1, Vhl, Vnn1, Vpreb3, Vps36, Vrk2, Wasf2, Wdcp, Wdhd1, Wdr12, Wdr3, Wdr31, Wdr35, Wdr43, Wdr46, Wdr47, Wdr5, Wdr62, Wdr70, Wdr72, Wdr75, Wdr77, Wnk1, Wtip, Wwc3, Xkr5, Xpo1, Xrn1, Yae1, Yars2, Ywhag, Ywhaz, Zbtb21, Zbtb37, Zc2hc1a, Zc3h14, Zc3h8, Zcchc10, Zdhhc13, Zdhhc17, Zdhhc2, Zfand2a, Zfand4, Zfhx2, Zfp108, Zfp202, Zfp322a, Zfp35, Zfp36l2, Zfp428, Zfp438, Zfp53, Zfp57, Zfp618, Zfp639, Zfp64, Zfp780b, Zfp800, Zfp90, Zfr, Zfyve16, Zfyve19, Zkscan8, Zmat3, Zfp512, Zfp518a, Zfp608, Zfp641, Zfp655, Zfp703, Zng1a, Znhit3, Zscan18, Zswim9, Zwint, Zxdc, Zzz3 (PMID 23411599)
- Aurka, Aurkb, Bard1, Ccna2, Ccnb1, Ccnb2, Ccne1, Ccne2, Cdc20, Cdc25c, Cdc6, Cdc7, Cdca2, Cdca3, Cdca7, Cdkn1a, Cdkn1c, Cdkn2b, Cenpa, Cenpf, Cenpi, Cenpk, Cenpn, Cenpq, Cenpt, Cep290, Cep350, Cep55, Cep70, Cep78, Chek1, E2f3, E2f8, Fancd2, Gtse1, Kif2c, Map9, Mphosph6, Myc, Nuf2, Pak1, Pak3, Pak6, Plk1, Plk4, Prc1, Rad51, Spc25, Top2a, Tpx2, Wee1 (PMID 22659510)
- Abca1, ABCB1, Acat2, Acot8, Akr1d1, Atp7b, Ch25h, Cyp7a1, Hsd3b1, Nr1h3, Pltp, Slc10a2 (PMID 26222700)
- A2m, Ccnd1, Ctsb, E2f1, Hsp90aa1, Igfbp1, Pex14, Rab19, Ran, SAA1, SAA2 (PMID 16297948)
- Cd79b, Cd86, Eno3, Jup, Nrp1, Rnase6, RT1-DOa, St8sia1 (PMID 19784758)
- Acot9, Cd276, Cdh13, Ica1, Tes, Tmem184c (PMID 21784091)
- Casp3, Ccng1, Cxcl10, Gadd45a, Lyz2, Txnrd1 (PMID 16337175)
- Dvl2, Hes1, Lrp5, Lrp6, Notch1, Wnt3a (PMID 32961231)
- Hk1, Hk2, Hk3, Pgam1, Pkm, Slc2a2 (PMID 28903497)
- Akt1, Nfkb1, Ptgs2, Tgfbr1, Tgfbr2 (PMID 28181416)
- Abcb1a, Hmox1, Nqo1, Phlda1 (PMID 15976192)
- Alb, Ambp, Apoh, Gc (PMID 23288050)
- Cat, Gpx1, Sod1, Sod2 (PMID 12009419)
- Col2a1, Tgfb2, Timp1, Timp2 (PMID 15158331)
- Gsta1, Gsta3, Gstm1, Gstm2 (PMID 15497818)
- Il1b, Il6, Nos2, Tnf (PMID 15135310)
- Bax, Fas, Tgfb3 (PMID 17292413)
- Col1a2, Col4a1, Tgfb1 (PMID 10677585)
- Col3a1, Cyp1a1, Smad2 (PMID 17621560)
- Ddx39a, Ifrd1, Mdm2 (PMID 18619722)
- Fhl1, Lmcd1, Serpine1 (PMID 23558518)
- Ifng, Il10, Mmp2 (PMID 26957569)
- Kdr, S100b, Vegfa (PMID 34792689)
- Brip1, Xrcc5 (PMID 37258237)
- Fos, Prdx2 (PMID 25242409)
- Gclc, Gclm (PMID 10486302)
- Gstp1, Hbegf (PMID 10634158)
- Mmp13, Mmp3 (PMID 16489207)
- UGT2B17, Ugt2b35 (PMID 37008694)
- Acta2 (PMID 15716488)
- Actb (PMID 22563491)
- Actg2 (PMID 38504479)
- Aqp4 (PMID 30380640)
- Bcl2 (PMID 29133031)
- Ccl2 (PMID 19389872)
- Cd38 (PMID 16343077)
- Col1a1 (PMID 11172339)
- Cygb (PMID 11320098)
- Fn1 (PMID 30138605)
- Gss (PMID 10978506)
- Havcr1 (PMID 23142791)
- Hspa1a (PMID 12963478)
- Igfbp3 (PMID 14739098)
- Mat2a (PMID 10216131)
- Mgmt (PMID 22084566)
- Mir21 (PMID 32278740)
- Nos3 (PMID 17276928)
- Rad50 (PMID 26011634)
- Serpinh1 (PMID 24704557)
- Spp1 (PMID 12531686)
- Tlr4 (PMID 30500344)

Thioacetamide results in decreased expression of mRNA:
- Aars1, Aars2, Aasdh, Abca16, Abca2, Abca6, Abca8, Abcb10, Abcb6, Abcd2, Abcd3, Abcg3l3, Abcg5, Abcg8, Abhd11, Abhd12, Abhd14a, Abhd14b, Abhd17a, Abhd18, Abhd2, Abhd6, Abraxas1, Abtb1, Abtb3, Acaa1a, Acaa2, Acad11, Acadl, Acadm, Acadsb, Acadvl, Acat1, Acat2, Accs, Acd, Ackr2, Ackr4, Aco1, Aco2, Acot13, Acot4, Acox1, Acp2, Acsf2, Acsf3, Acsl1, Acsm1, Acsm5, Acss2, Actmap, Actr8, Acy1, Acyp1, Acyp2, Mapda, Adam11, Adam22, Adamts13, Adamts7, Adamtsl2, Adamtsl4, Adap2, Adat2, Adck1, Adcy9, Add1, Adgra3, Adh5, Adh7, Adk, Adtrp, Afg3l1, Afm, Afp, Aga, Agap1, Agbl5, Agfg2, Agl, Agmo, Ago4, Agtrap, Ahcy, Ahsg, Aifm1, Akap17b, Akap5, Akap8l, Akr1c12, Akr1c14, Akr1c19, Akr1c2, Akr1c3, Akr1c3l1, Akr1d1, Akr1e2, Akr7a2, Alad, Alb, Aldh2, Aldh3a2, Aldh6a1, Aldh7a1, Aldh8a1, Aldh9a1, Aldob, Alg6, Alkbh2, Alms1, Ambp, Amdhd1, Amdhd2, Amigo1, Amigo2, Amt, Amy1, Amz2, Anapc13, Anapc4, Ang2, Angptl2, Angptl4, Angptl6, Ankh, Ankrd16, Ankrd24, Ankrd26, Ankrd42, Ankrd46, Anks1a, Anks3, Anks4b, Ankzf1, Ano10, Anpep, Antkmt, Antxr2, Anxa6, Aopep, Ap1g2, Ap1s1, Ap3s2, Apba2, Apbb2, Apbb3, Apc2, Apcdd1, Apeh, Apex2 (PMID 34492290)
- Aph1a, Aph1b, Aplp2, Apoa2, Apoa5, Apob, Apoc1, Apoc2, Apoc3, Apoe, Apoh, Apom, Apool, Aqp11, Ar, Araf, Arb2a, Arfgap1, Arfip2, Por, Arg1, Arhgap18, Arhgap32, Arhgap8, Arhgef10l, Arhgef19, Arhgef25, Arhgef26, Arhgef39, Arid1b, Arl2, Arl6ip1, Armc9, Armh3, Arnt, Arpin, Arrdc3, Arsa, Arsg, Arvcf, Asap3, Asb5, Asb8, Asgr2, Asl, Aspscr1, Ass1, Atf5, Atg10, Atg13, Atg16l2, Atg2b, Atg4d, Atg7, Atg9a, Atl2, Atoh8, Atox1, Atp11c, Atp5f1a, Atp5f1e, Atp5mc2, Atp5me, Atp5mf, Atp5mg, Atp5mj, Atp5po, Atp6ap1l, Atp6v0d1, Atp6v0d2, Atp6v0e2, Atp7b, Atp8b5, Atp9a, Atpsckmt, Atraid, Atxn2, Auh, Aurkaip1, Aurkc, B3galt4, Qtgal, B4galnt1, B4galt7, B4gat1, B9d1, B9d2, Babam2, Baiap2l1, Baz1b, Bbs1, Bbs10, Bbs12, Bbs2, Bbs5, Bbs7, Bbs9, Bcar3, Bcat2, Bche, Bckdha, Bckdhb, Bcl2l12, Bcl6, Bcl9l, Bdh2, Best3, Bet1, Bhlha15, Bhmt, Bhmt2, Bles03, Blk, Blm, Bloc1s1, Bloc1s3, Bloc1s5, Bloc1s6, Blvrb, Bmerb1, Bmp1, Bmyc, Bnip1, Bnip3, Bnip3l, Brap, Brd9, Btbd2, Btbd6, Btbd9, Btrc, C10h17orf58, C10h5orf15, C13h1orf115, C15h14orf93, C16h19orf44, C17h7orf25, Clmb, C1h9orf85, C1s, C20h6orf136, C20h6orf89, C2cd4d, Miso1, C2h4orf33, C2h5orf34, C3, C4a, C4bpa, C4bpb, C4h2orf42 (PMID 34492290)
- C5, C5h1orf210, C5h1orf216, C5l1, C8a, C8h11orf65, C8h15orf61, C9, Ca11, Ca14, Ca3, Ca5a, Ca5b, Ca6, Cacfd1, Cacna1d, Cacna2d4, Cacnb2, Cadm1, Cadm4, Cage1, Calcoco1, Calml4, Calr, Camk1, Camk1d, Camsap3, Cant1, Caprin2, Ca2, Carhsp1, Casp4, Catsper2, Cavin2, Cbr4, Cbx2, Cbx6, Cbx8, Ccdc127, Ccdc14, Ccdc141, Ccdc149, Ccdc152, Ccdc158, Ccdc159, Ccdc167, Ccdc17, Ccdc181, Ccdc32, Ccdc38, Ccdc51, Ccdc61, Ccdc62, Ccdc71, Ccdc9, Ccdc91, Ccl27, Ccl9, Ccnq, Ccs, Cd1d1, Cd22, Cd302, Cd4, Cd59b, Cd81, Cdan1, Cdc26, Cdc42bpg, Cdh2, Cdin1, Cdip1, Cdk10, Cdk18, Cdk19, Cdk2ap2, Cdk4, Cdk5, Cdk5rap1, Cdk5rap3, Cdkal1, Xtbd1, Cdo1, Cdon, Ceacam1, Ceacam20, Cebpzos, Cela1, Cenpm, Cenpv, Cep112, Cep128, Cep131, Cep15, Cep162, Cep250, Cep68, Cep95, Ces1a, Ces1f, Ces2, Ces2a, Ces2e, Ces2i, Ces2j, Ces4a, Cfap298, Cfap36, Cfap410, Cfap68, Cfap70, Cfap95, Cfb, Cfd, Cfh, Cfhr1, Cfhr2, Cfhr4, Cgn, Cgrrf1, Chac2, Chchd7, Chd1l, Chid1, Chmp2a, Chn2, Chpf2, Chrac1, Chrdl1, Chrne, Chst9, Churc1, Ciart, Cibar1, Cideb, Cidec, Cilk1, Cilp, Cirbp, Cisd1, Cisd3, Clcn2, Cldn3, Clec3b, Clec4f, Clk3, Clmn, Cmbl, Cmc1, Cmip (PMID 34492290)
- Cmtm8, Cmya5, Cndp1, Cndp2, Cnn3, Cnnm3, Cnpy2, Cnpy3, Cntfr, Cntnap2, Cntrl, Coa3, Coa4, Cobl, Cobll1, Cog4, Cog8, Col16a1, Col18a1, Col27a1, Col6a1, Col6a2, Colec11, Commd1, Commd5, Commd9, Comt, Copg2, Coprs, Cops7a, Copz1, Copz2, Coq3, Coq9, Coro7, Cox16, mt-Co2, Cox4i1, Cox6c, Cp, Cpap, Cpb2, Cped1, Cpn1, Cpq, Cps1, Cpt1a, Cpt2, Cptp, Cradd, Crat, Crb3, Creb3l3, Creg1, Crocc, Crot, Crp, Crppa, Cry2, Cryl1, Cryz, Cryzl1, Cse1l, Csk, Cspp1, Ctc1, Ctcfl1, Ctdsp1, Ctdspl, Ctf1, Cth, Ctla2a, Ctnna3, Ctnnbl1, Ctsa, Ctsc, Ctsf, Ctsh, Cuedc2, Cul4a, Cutal, Cutc, Cux1, Cwc27, Cwf19l1, Cxcl13, Cxcr5, Cyb561a3, Cyb5a, Cyb5d2, Cyb5rl, Cyp17a1, Cyp1a1, Cyp26a1, Cyp2a1, Cyp2b3, Cyp2c13, Cyp2c6, Cyp2c7, Cyp2d2, Cyp2d5, Cyp2f4, Cyp2j10, Cyp2j16, Cyp2j4, Cyp2u1, Cyp3a18, Cyp4a1, Cyp4a3, Cyp4f1, Cyp4f37, Cyp4f5, Cyp4f6, Cyp4v3, Cyp51, Cyp7a1, mt-Cytb, Cyyr1, Dalrd3, Dapk3, Dars2, Dbi, Dbil5, Dbp, Dcaf11, Dcaf13, Dcaf4, Dcaf6, Dcaf8, Dcakd, Dclk3, Dctn1, Dcun1d1, Ddah2, Ddb2, Ddo, Ddrgk1, Ddt, Ddx28, Ddx46, Decr1, Def8, Dennd1a, Dennd2b, Dennd6b, Depdc7, Depp1, Deptor, Dera, Derl3 (PMID 34492290)
- Dgat2, Dgcr6, Dgka, Dglucy, Dhcr24, Dhdds, Dhdh, Dhfr, Dhrs1, Dhrs11, Dhrs3, Dhrs4, Dhrs7l1, Dhrsx, Dip2c, Dipk1a, Dixdc1, Dmap1, Dmxl2, Dnaaf10, Dnaaf9, Dnah6, Dnah8, Dnah9, Dnajb5, Dnajc16, Dnajc19, Dnajc28, Dnajc30, Dnajc4, Dnal4, Dnase2, Dnmbp, Dock3, Dock4, Dock7, Dolk, Dolpp1, Dpep1, Dpf3, Dpm1, Dpm2, Dpm3-ps1, Dpp3, Dpp6, Dpy19l3, Dpys, Dst, Dtd2, Dtnbp1, Dtwd1, Dusp11, Dusp19, Dusp23, Dvl1, Dym, Dynlt2b, Dzip1, Eapp, Ebf4, Ebp, Ecd, Ech1, Echs1, Eci1, Eci3, Ecsit, Edar, Edem2, Eef2k, Eef2kmt, Eefsec, Eepd1, Efhd1, Egln2, Ehbp1, Ehhadh, Ei24, Eid1, Eid2, Eid2b, Eif2ak1, Ell3, Elmod2, Elmod3, Eln, Elp2, Elp3, Eme2, Emid1, Endog, Engase, Enkd1, Enox2, Enpp1, Enpp2, Enpp3, Epb41l5, Epha1, Epm2a, Epn1, Epop, Erbb3, Erg28, Ergic1, Ergic3, Eri2, Erlec1, Erlin1, Ermard, Esd, Esrrg, Etfa, Etfb, Etfbkmt, Etfdh, Etfrf1, Etl4, Etnppl, Eva1a, Evc, Evi5, Evi5l, Exoc4, Exoc7, Exosc4, Exosc5, Exosc9, Extl2, F10, F11, F13b, F2, F9, Faap24, Fabp1, Fabp12, Fads1, Fads2, Faf1, Fah, Fahd2a, Fam110b, Fam117b, Fam13a, Fam149a, Fam149b1, Fam151b, Fam171b, Fam180a (PMID 34492290)
- Fam193b, Fam20a, Fam20c, Fam227b, Fam241b, Fam89a, Fam98c, Fan1, Fancc, Fance, Fancl, Farp1, Fars2, Fastk, Fbln5, Fbp1, Fbxl17l1, Fbxl4, Fbxo21, Fbxo3, Fbxo44, Fbxo9, Fbxw2, Fbxw4, Fbxw5, Fcgrt, Fchsd2, Fdft1, Fdxacb1, Fech, Fer, Fetub, Fgd1, Fgf1, Fgf11, Fgf22, Fgfr2, Fgfr3, Fgfrl1, Fh, Fhip1a, Fhip2b, Fibp, Fig4, Fign, Fignl2, Fis1, Fitm2, Fkbp2, Fkbpl, Fktn, Flacc1, Flad1, Flot2, Flrt1, Fmo1, Fmo3, Fmo4, Fmo5, Fn3krp, Fndc5, Focad, Fra10ac1, Fras1, Frat2, Frk, Fsd1, Fto, Ftsj1, Fuca1, Fuca2, Fundc1, Fuom, Furin, Fut8, Fxn, Fyb2, G4, Gaa, Gabarapl2, Galk1, Galm, Galnt11, Gamt, Ganc, Gas1, Gas2, Gask1a, Gatb, Gatd1, Gba1, Gbf1, Gbp3, Gc, Gcc2, Gcdh, Gch1, Gclm, Gcsh, Gemin2, Gemin6, Gen1, Get1, Gfra3, Gga2, Ggact, Ggct, Ginm1, Gk, Gkap1, Gkn3, Glb1, Glb1l, Glb1l2, Gldc, Gle1, Gli4, Glod4, Glrx, Glrx5, Glt1d1, Glul, Glyat, Glyatl2, Glyctk, Gmppa, Gmppb, Gnpnat1, Gnptg, Golm1, Golt1a, Gon7, Gorasp1, Got1, Got2, Gpank1, Gpat2, Gpat4, Gpc4, Gpr157, Gpr31, Gpr68, Gphra, Gprasp3, Gprc5c, Gprin3, Gpsm2, Gpx1, Gpx4, Gramd4 (PMID 34492290)
- Grem2, Grhpr, Gria3, Gsdme, Gskip, Gsta1, Gsta5, Gsta6, Gstk1, Gsto1, Gstp3, Gstt1, Gstt3, Qtman, Gtf2h2, Gtf2h4, Gtf2i, Gtf3c1, Gtpbp10, Gtpbp3, Gucd1, Gulo, Gys1, H1f10, Haao, Habp2, Hacd4, Hadha, Hadhb, Hagh, Hal, Hao1, Harbi1, Haus5, Hcar1, Hdac10, Hdac11, Hdac5, Hdac8, Hddc2, Hddc3, Heatr4, Heatr5b, Hebp1, Hells, Herpud1, Hes6, Hexd, Hgfac, Hhipl1, Hibadh, Hibch, Hint2, Hint3, Hirip3, Hist2h2aa2, Hjv, Hlf, Hmbs, Hmces, Hmgcl, Hmgcs1, Hmgcs2, Hmgn3, Hnf1a, Homez, Hp, Hpd, Hpn, Hps4, Hs1bp3, Hs2st1, Hscb, Hsd11b1, Hsd17b10, Hsd17b11, Hsd17b13, Hsd17b14, Hsd17b2, Hsd17b7, Hsd17b8, Hsd3b3, Hsdl2, Htra1, Hycc2, Hyi, Hykk, Iba57, Ibtk, Icam5, Idh1, Idh2, Idnk, Idua, Iffo1, Ifrd2, Ift140, Ift25, Ift27, Ift46, Ift81, Igf1, Igfbp2, Igfbp4, Igfbp5, Igh-6, Igsf5, Ihh, Il15, Il17b, Il17rb, Il4r, Ilrun, Hacl2, Impa2, Inafm1, Ing2, Ino80b, Inpp5b, Inpp5f, Insyn1, Ints4, Ints9, Invs, Iqcb1, Iqcc, Iqce, Drc9, Iqgap2, Iscu, Islr, Isoc1, Isoc2b, Itga7, Itih1, Itih2, Itih3, Itih4, Itm2b, Itpka, Iyd, Izumo4, Jade1, Jade2, Jmjd7, Jmjd8, Jrk, Jup, Kalrn, Kank1 (PMID 34492290)
- Kank2, Kat2b, Kbtbd3, Kcnh1, Kcnj15, Kcnj5, Kcnk3, Kctd21, Kdelr1, Kdm4b, Keap1, Khdrbs3, Khk, Khnyn, Kiaa1958, Kif13a, Kif16b, Kif26b, Kifbp, Klb, Klc4, Klf12, Klf15, Klf9, Klhdc7a, Klhl17, Klhl25, Klrg1, Kmo, Kmt5c, Kptn, Krabd3, Krcc1, Krt19, Krtcap2, L3mbtl3, Lactb, Lactb2, Lama3, Lamp2, Lamtor1, Lamtor2, Lamtor4, Lancl1, Lap3, Larp7, Ldlrad1, Ldlrad4, Leprot, Lgals8, Lgr4, Lgr5, Lhx2, Lhx6, Lias, Lime1, Lingo4, Lman2, Lman2l, Lmf1, Lmntd2, Lonp2, Lpar3, Lpar6, Lpin1, Lpin2, Lpin3, Lrba, Lrch4, Lrfn3, Lrp11, Lrp4, Lrpap1, Lrpprc, Lrrc14, Lrrc20, Lrrc28, Lrrc29, Lrrc56, Lrrc61, Lrrc71, Lrrc8d, Lrsam1, Lyplal1, Lyrm2, Lyrm4, Lyrm7, Lysmd1, Lysmd4, Lztfl1, Lzts1, Lzts3, Mab21l3, Macroh2a2, Mageh1, Malsu1, Mamdc2, Man2a1, Manf, Maob, Map10, Map1lc3b, Map2k5, Map7, Mapkap1, Mapre2, Marchf2, Masp1, Mast3, Mat1a, Mavs, Mbd4, Mbd5, Mblac1, Mbnl2, Mccc2, Mcm10, Mcoln1, Mcrip2, Mctp2, Mdh1, Meak7, Med16, Med18, Med24, Med31, Med4, Meiob, Meox2, Mesp2, Mettl15, Mettl18, Mettl21a, Mettl23, Mettl27, Mettl4, Mettl5, Mettl8, Mfap3l, Mfsd2a, Slc33a2, Mfsd6, Slc67a2, Mgam, Mgat1, Mgat5, Mgll, Mgst1, Mgst3, Mia2 (PMID 34492290)
- Micos13, Miga2, Miip, Mindy3, Mindy4, Mink1, Mir22, Mir27b, Mir3074, Mir339, Mir3591, Mir5125, Mknk2, Mkrn2, Mks1, Mlh3, Mllt3, Mlst8, Mlycd, Mmaa, Mmab, Mmachc, Mmp15, Mms19, Mmut, Mnd1, Morn2, Mospd3, Mpc2, Mpdu1, Mpdz, Mpg, Mppe1, Mpst, Mpv17, Mpv17l, Mrgprb2, Mrm2, Mrnip, Mrpl14, Mrpl16, Mrpl18, Mrpl2, Mrpl20, Mrpl3, Mrpl34, Mrpl36, Mrpl4, Mrpl51, Mrpl57, Mrps21, Mrps35, Msantd4, Msantd5, Msh2, Mst1, Mt1a, Mterf2, Mterf4, Mtfmt, Mtfr1l, Mtg1, Mthfs, Mthfsd, Mtif2, Mtif3, Mtmr14, Mtmr4, Mtmr7, Mtres1, Mtrf1, mt-Rnr1, mt-Rnr2, Mtrr, Mtss1, Mtss2, Mttp, Mutyh, Mvk, Mxi1, Myg1, Myh14, Myl9, Myo1d, Myo7b, Myo9a, Naa60, Nacc2, Nadk, Nadsyn1, Nagk, Naglu, Nagpa, Nags, Naif1, Nanp, Napg, Narf, Nat14, Nat8f3, Nat8f4, Nat9, Naxd, Naxe, Ncaph2, Nceh1, mt-Nd3, Ndn, Ndufa10, Ndufa11, Ndufa13, Ndufa2, Ndufa6, Ndufa7, Ndufaf3, Ndufb11, Ndufb2, Ndufb3, Ndufb7, Ndufb9, Ndufc1, Ndufs3, Ndufs5, Ndufs8, Ndufv1, Ndufv2, Ndufv3, Nectin1, Neil1, Nek11, Nek4, Neu3, Nfe2, Nfia, Nfib, Nfs1, Nfu1, Ngef, Nherf2, Nherf4, Nhlrc1, Nicn1, Nim1k, Ninj2, Nipal3, Nipsnap1, Nipsnap2, Nipsnap3b, Nisch, Nkx1-2 (PMID 34492290)
- Nme6, Nme7, Nmnat1, Nmnat3, Nmrk1, Nnt, Npb, Npc1, Slc66a1, Nphp1, Nprl3, Nqo2, Nr1h3, Nr1h5, Nr2f1, Nr2f6, Nr5a2, Nrg4, Nrtn, Nsmce1, Nt5e, Nt5m, Nthl1, Ntn3, Ntng1, Ntpcr, Ntsr1, Nuak1, Nubpl, Nucb2, Nudt12, Nudt13, Nudt14, Nudt16, Nudt16l1, Nudt18, Nudt2, Nudt22, Nudt6, Nudt7, Nudt8, Numb, Nupr2, Nxpe1, Nxpe2, Oard1, Oaz2, Obp1f, Oca2, Ociad2, Ocrl, Odf2l, Optn, Orc5, Ormdl2, Ormdl3, Os9, Osbpl11, Osbpl3, Osbpl7, Oscp1, Ostc, Otc, Otulin, Oxld1, P2rx3, P2rx7, P2ry2, P4hb, Pabpn1, Pacsin2, Pacsin3, Pah, Pald1, Pals2, Pan2, Pank1, Papln, Paqr3, Paqr7, Pard3, Park7, Parp10, Pars2, Patl2, Pbld1, Pbx2, Pcbd1, Pcbd2, Pcbp4, Pcdha4, Pced1b, Pcmtd1, Pcnt, Pcnx4, Pcp4l1, Pcsk4, Pcsk5, Pcsk6, Pctp, Pcyt2, Pde3b, Pde4c, Pde6c, Pdf, Pdhb, Pdia3, Pdia4, Pdia6, Pdk1, Pdk2, Pdlim2, Pdp2, Pdss2, Pdxkl1, Pdxp, Pebp1, Peli2, Peli3, Per2, Per3, Pex1, Pex10, Pex11a, Pex11g, Pex14, Pex2, Pex3, Pex6, Pex7, Pgap3, Pglyrp2, Pgm1, Pgrmc1, Phf19, Phkb, Phospho2, Phyh, Phykpl, Pibf1, Pif1, Pigc, Pigh, Pign, Pigr, Pigt, Pigu, Pih1d1, Pik3c3, Pik3r2, Pik3r4 (PMID 34492290)
- Pilrb2, Pink1, Pip4k2b, Pipox, Pkd1l2, Pkdrej, Pkp4, Pla2g4b, Plaat1, Plbd1, Plbd2, Plce1, Plcl2, Plekha4, Plekha5, Plekhf1, Plekhg5, Plg, Plgrkt, Plin3, Plin5, Plpp6, Pltp, Plxdc1, Plxna2, Plxna4, Plxnb2, Pmvk, Pnisr, Pnkd, Pnkp, Pnpla4, Pnpla6, Pnpla7, Pnpo, Poc1a, Podxl2, Pold4, Poldip2, Polg, Polg2, Poll, Polm, Polr2i, Polr2j, Polr3gl, Polr3h, Polr3k, Polrmt, Pomc, Pomgnt2, Pomk, Pon1, Pon2, Pon3, Pop5, Pot1b, Pou6f1, Ppargc1a, Ppcdc, Ppcs, Ppdpf, Ppfibp2, Ppib, Ppil2, Ppm1h, Ppox, Ppp1r15b, Ppp1r16a, Ppp1r1b, Ppp1r21, Ppp1r35, Ppp1r37, Ppp1r3g, Ppp2r3a, Ppp6r2, Pradc1, Prdm9, Prdx4, Prex2, Prickle3, Prickle4, Prkaa2, Prkag2, Prkag3, Prkcz, Prkdc, Prkra, Prob1, Prorp, Prorsd1, Pros1, Proser2, Proser3, Proz, Prr16, Prrg1, Prrt3, Prxl2a, Psenen, Pskh1, Psmc3ip, Psmg1, Psmg3, Ptcd2, Ptdss2, Ptgds, Ptger3, Ptgfr, Ptgr1, Ptgr2, Ptgr3, Pth1r, Ptn, Ptov1, Ptp4a1, Ptprm, Ptprn, Ptprn2, Pts, Pwwp3a, Pxk, Pxmp4, Pxylp1, Pycr1, Pygl, Pzp2, Qdpr, Qpctl, Qprt, R3hdm2, Rab11fip4, Rab1b-ps1, Rab29, Rab33b, Rab34, Rab3a, Rab40b, Rab43, Rab4a, Rabep2, Rabggta, Rabl2, Rabl6, Rac3, Rad50, Rad51d, Ranbp10, Rarres2, Rars2 (PMID 34492290)
- Rasd1, Rasgef1b, Rassf3, Rassf6, Rassf7, Rbbp9, Rbm47, Rbp1, Rbp4, Rbpms2, Rcan2, Rcbtb1, Rcbtb2, Rdh14, Rdh7, Rdm1, Rdx, Recql5, Reep3, Reep4, Reep6, Reg4, Ren, Repin1, Resp18, Retsat, Rev1, Rfc1, Rfc5, Rfesd, Rft1, Rfxank, RGD1306474, RGD1559600, RGD1562699, Rgn, Rgs7, Rgs9bp, Rhbdd2, Rhbg, Rhobtb1, Rhobtb2, Rhobtb3, Rida, Rin3, Rmnd1, Rnaseh2b, Rnaseh2c, Rnd2, Rnf113a1, Rnf123, Rnf14, Rnf141, Rnf144a, Rnf152, Rnf167, Rnf170, Rnf181, Rnf19a, Rnf215, Rnf220, Rnf26, Rnf43, Rnf8, Rnpep, Rogdi, Romo1, Rora, Rorc, Rpain, Rpgr, Rpgrip1l, Rpn1, Rpp21, Rps26l1, Rpusd1, Rreb1, Rrp36, Rsph3, Rspo1, Rspo3, RT1-M2, RT1-M6-2, Rtl8a, Rtn4rl1, Rtp3, Rusc1, Rusc2, Rusf1, Rwdd3, Rxrg, Sar1b, Sars2, Saysd1, Sbf2, Sbsn, Sbspon, Sc5d, Scand1, Scaper, Scarb1, Sccpdh, Sclt1, Scly, Scml4, Scnm1, Scnn1a, Scrn2, Sdc2, Sdccag8, Sdf4, Sdhaf3, Sdhb, Sdhd, Sdr39u1, Sdr9c7, Sdsl, Sebox, Sec11c, Sec22a, Sec24c, Sec31b, Sec62, Sec63, Sel1l, Sel1l3, Selenbp1, Selp, Sema4g, Senp7, Senp8, Sephs1, Sephs2, Sepsecs, Septin9, Serf2, Serpina1, Serpina10, Serpina3c, Serpina5, Serpina6, Serpina7, Serpinc1, Serpind1, Serpinf1, Serpinf2, Serping1, Sertad3, Setd6, Setmar (PMID 34492290)
- Sez6l, Sfi1, Sft2d3, Sfxn1, Sgf29, Sgpp1, Sgsm2, Sh2d4a, Sh3glb2, Sh3yl1, Shank2, Sharpin, Shbg, Shld1, Shmt1, Shroom1, Shroom3, Siae, Sigirr, Sirt2, Sirt3, Sirt5, Skic2, Skida1, Slc10a6, Slc10a7, Slc11a2, Slc12a5, Slc12a7, Slc16a11, Slc16a12, Slc16a13, Slc16a2, Slc16a7, Slc17a2, Slc17a9, Slc18b1, Slc1a2, Slc1a7, Slc22a18, Slc22a23, Slc22a3, Slc22a5, Slc22a7, Slc25a1, Slc25a10, Slc25a11, Slc25a12, Slc25a13, Slc25a14, Slc25a20, Slc25a21, Slc25a33, Slc25a34, Slc25a35, Slc25a39, Slc25a42, Slc25a51, Slc26a6, Slc27a2, Slc29a1, Slc29a3, Slc2a2, Slc2a8, Slc2a9, Slc30a3, Slc31a1, Slc33a1, Slc35b2, Slc35b4, Slc35d2, Slc35e2b, Slc35e3, Slc38a3, Slc38a7, Slc38a9, Slc39a11, Slc39a13, Slc39a3, Slc39a7, Slc39a8, Slc3a1, Slc40a1, Slc44a3, Slc44a4, Slc47a2, Slc52a2, Slc6a12, Slc6a13, Slc7a10, Slc7a4, Slc8b1, Slc9a8, Slco1a5, Slco1a6, Slco5a1, Slx1b, Smarca2, Smarcal1, Smarcc2, Smarcd3, Smc1a, Smdt1, Smg6, Smim10l1, Smim12, Smim19, Smim22, Smim24, Smim8, Smlr1, Smpdl3a, Smyd4, Snap47, Snapin, Snd1, Sned1, Snrk, Snrnp25, Snrnp35, Snrnp70, Snta1, Snupn, Snx11, Snx14, Snx17, Snx24, Snx25, Snx29, Snx33, Sod1, Sorbs3, Sord, Xdh, Spa17, Spag1, Spag7, Spag8, Spart, Spata24, Spata7, Spatc1l, Speg, Spice1, Spidr, Spink1l, Spon2, Sppl2a, Spryd4, Sptb, Sra1 (PMID 34492290)
- Srbd1, Srebf2, Srp14, Srpk2, Srpx, Srr, Srsf4, Ssbp2, Ssh3, Ssna1, St3gal6, St6gal1, St6galnac4, St6galnac6, Stag1, Stap2, Stard10, Stard4, Stard5, Stard9, Stat2, Stbd1, Stc1, Stim1, Stk16, Stmp1, Stn1, Stox2, Stradb, Strbp, Stx1b, Stx2, Stx5, Stxbp6, Sucla2, Suclg1, Suclg2, Sulf2, Sult1a1, Sult1c2, Sult1c2a, Sult1c2al1, Sult2a1, Sult2b1, Sumf2, Sun2, Suox, Supt3h, Svbp, Svip, Swsap1, Sybu, Syce2, Sycp3, Syde2, Syngr1, Syt12, Syt2, Syt3, Szt2, Tab1, Taco1, Tada3, Taf11l1, Taf3, Taf6l, Tamm41, Tango2, Tango6, Tas1r1, Tasp1, Tat, Tatdn1, Tatdn3, Tbc1d17, Tbc1d31, Tbc1d32, Tbc1d5, Tbc1d7, Tbcd, Tbck, Tbl1x, Tbl1xr1, Tbx10, Tbx3, Tc2n, Tcaim, Tcf7l1, Tcn2, Tctn1, Tdg, Tdo2, Tecpr1, Tecr, Tef, Tenm2, Tert, Tex264, Tex36, Tex56p, Tfcp2, Tfdp2, Tgfb3, Tgfbi, Thnsl2, Thpol1, Thrb, Thsd8, Thtpa, Thumpd1, Timeless, Timm10b, Timm17b, Timm44, Tinf2, Tk1, Tle1, Tlr12, Tm2d2, Tm7sf2, Tm7sf3, Tmc3, Tmco4, Tmco6, Tmed1, Tmed3, Tmem102, Slc38a12, Tmem123, Tmem126b, Tmem131l, Tmem132a, Tmem135, Tmem141, Tmem143, Tmem144, Tmem14c, Tmem150c, Tmem161a, Tmem175, Tmem176a, Tmem176b, Tmem177, Tmem179b, Tmem184a, Tmem186, Tmem19, Tmem192, Tmem198b, Tmem205 (PMID 34492290)
- Tmem216, Tmem218, Tmem219, Tmem220, Tmem223, Tmem234, Tmem25, Tmem250, Tmem258b, Tmem267, Tmem37, Tmem42, Tmem47, Tmem50b, Tmem59, Tmem60, Tmem63b, Tmem86b, Tmem9, Tmem94, Tmem98, Tmprss12, Tmt1a, Tmt1b, Tmtc4, Tmub1, Tmub2, Tnfaip8l1, Tnfrsf11a, Tnfrsf25, Tnni3, Tnrc18, Tnrc6b, Tns1, Tns2, Togaram2, Tom1, Tom1l1, Tomm40l, Topbp1, Tor1aip2, Tpk1, Tpm2, Tpmt, Tpp1, Tppp, Tprkb, Tpsb2, Trabd, Tradd, Traf3ip2, Trak1, Trap1, Trappc12, Trappc2, Trappc2b, Trappc3, Trappc6a, Trappc9, Triap1, Tril, Trim26, Trim34, Trim45, Trim5, Trim68, Tyw2, Trmt1l, Trmu, Trnc, Trnn, Trns1, Trny, Trpc2, Trpm3, Trpt1, Trpv1, Trpv6, Tsku, Tspan31, Tspan33, Tspan4, Tst, Tstd1, Ttc17, Ttc24, Ttc28, Ttc32, Ttc38, Ttc39c, Ttc7a, Tti1, Ttll1, Ttll10, Ttll3, Ttpa, Ttr, Tubgcp2, Tubgcp6, Txn2, Txndc11, Txndc16, Txnrd2, Tyk2, Tysnd1, Tyw1, Uap1l1, Ubap1l, Ube2d2b, Ube2e3, Ube2h, Ube2r2, Ube3d, Ube4a, Ubl5, Ubqln2, Ubr2, Ubxn2b, Ucma, Ufsp1, Ufsp2, Ugp2, UGT2B17, Ugt2b35, Unc13a, Ung, Uox, Upp2, Uqcc3, Uqcc4, Uqcr11, Uqcrq, Urad, Urah, Urod, Use1, Ush2a, Usp2, Usp29, Usp30, Usp40, Usp45, Slc22a28, Uvssa, Uxt, Vamp5, Vamp8, Vars2, Vasn, Vav2 (PMID 34492290)
- Vegfa, Vegfb, Vipr1, Vipr2, Vmac, Vnn1, Vnn3, Vps13d, Vps25, Vps26b, Vps41, Vps53, Vps8, Vrk3, Vtn, Vwa1, Washc3, Wdr11, Wdr19, Wdr24, Wdr31, Wdr5b, Wdr6, Wdr7, Wdr73, Wdr89, Wdr90, Wdsub1, Wdtc1, Wfdc1, Wfdc2, Wfdc3, Wipf3, Wrap53, Wwc1, Xbp1, Xcr1, Xkr9, Xpa, Xpnpep2, Xrcc1, Xrcc6, Xylb, Xylt2, Ybey, Yif1a, Yif1b, Yipf1, Yipf2, Ypel5, Zbed3, Zbtb26, Zbtb38, Zbtb40, Zbtb45, Zbtb47, Zbtb5, Zbtb7a, Zbtb7c, Zbtb8os, Zc2hc1c, Zc3h6, Zcchc24, Zdhhc1, Zdhhc12, Zdhhc14, Zdhhc15, Zdhhc16, Zdhhc24, Zdhhc6, Zer1, Zfand1, Zfand2b, Zfhx3, Zfp110, Zfp113, Zfp157, Zfp182, Zfp213, Zfp239, Zfp251, Zfp267, Zfp277, Zfp3, Zfp324, Zfp358, Zfp362, Zfp385b, Zfp386, Zfp395, Zfp414, Zfp426, Zfp444, Zfp455, Zfp467, Zfp472, Zfp473, Zfp512b, Zfp52, Zfp523, Zfp524, Zfp532, Zfp637, Zfp69, Zfp691, Zfp692, Zfp717, Zfp775, Zfp78, Zfp865, Zfp879, Zfp958, Zfpm1, Zfr2, Zftraf1, Zfyve21, Zfyve9, Zhx2, Zkscan7, Zmat1, Zmat5, Znf454, Znf750, Znf768, Znf846, Znhit2, Znrf2, Zpbp2, Zranb3, Zscan2, ZSCAN29, Zswim1 (PMID 34492290)
- Aadac, Aadat, Aamdc, Aass, Aatk, Abat, Abca4, Abca8a, Abcb11, Abcc6, Abcd1, Abcg3, Abhd1, Abhd15, Acaca, Acacb, Acad10, Acad8, Acads, Acbd4, Acot12, Acox2, Acox3, Acp3, Acsm3, Acy3, Adgrl1, Adhfe1, Adi1, Adra1b, Adss1, Afmid, Agmat, Agt, Agxt, Agxt2, Aif1, Aknad1, Akr1c1, Akr1c13, Akr1c3, Alas2, Aldh1l1, Aldh1l2, Aldh5a1, Alkbh7, Amacr, Anapc11, Ang, Angptl3, Ankrd33b, Aox4, Apmap, Apoa4, Apoc4, Apof, Apol3l1, Apol7bl1, Apon, Arap1, Arf5, Arhgef40, Arl15, Arpp21, Art2b, As3mt, Asgr1, Aspa, Aspdh, Aspg, Asrgl1, Atrn, Atxn7l1, Azgp1, Bace1, Bbox1, Bcl6b, Bco2, Bdh1, Bmf, Bola1, Bphl, Bscl2, Btd, C1galt1c1, C1rl, C2cd2, C2cd2l, C4b, C5ar2, C5h1orf50, C6, C8b, C8g, C8h11orf71, Cabp1, Cabp2, Cadps2, Ca1, Ca3, Ca5a, Ca5b, Ca7, Cars2, Cavin3, Cbln3, Cbs, Ccdc107, Ccdc190, Cck, Ccl5, Cd14, Cd180, Cd274, Cdh17, Ceacam4, Cebpa, Celf5, Ces1d, Ces1e, Ces2h, Cfap126, Cfhr1, Cflar, Chat, Chd3, Chdh, Chodl, Cimap1b, Cited2, Clcn4, Cldn14, Cldn2, Clec2e, Clec2g, Clybl, Cmtm6, Cnih3, Coasy, Col9a1, Coq10a, Coq8a, Cpn2, Cpped1, Creb3l1, Crip2, Crip2l2, Crybg2, Crym, Csad, Csrp1 (PMID 23411599)
- Ctif, Cxcl12, Cxxc5, Cyb5r3, Cyp1a2, Cyp2a2, Cyp2b2, Cyp2c11, Cyp2d3, Cyp2d4, Cyp2t1, Cyp39a1, Cyp3a2, Cyp3a73, Cyp3a9, Cyp4a8, Cyp4f39, Cyp4f4, D2hgdh, Dab1, Dact1, Dao, Dcxr, Ddc, Defb36, Dexi, Dguok, Dhrs7, Dhtkd1, Dio1, Dis3l2, Dlg5l16, Dmgdh, Dmtn, Dock2, Dpyd, Dtnb, Dusp1, Dyrk1b, Echdc2, Echdc3, Edem1, Efna5, Egf, Egfr, Elapor1, Elavl4, Elmo3, Eml5, Enpep, Entpd8, Ephb6, Epsti1, Erc2, Ervfrd-1, Esr1, Ethe1, Etnk2, Etv6, Extl1, F12, F7, F8a1, Faah, Fabp7, Fads6, Fahd1, Fam169b, Fam184a, Mims2, Fam81b, Farp2, Fasn, Fbln2, Fbxo31, Fcgr3a, Fcna, Fer1l5, Fgf7, Fgfr4, Fggy, Fgl1, Fibin, Ficd, Fmc1, Fn3k, Fpgs, Ftcd, Fxyd1, Fxyd2, Fyb1, Fzd1, Fzd4, Fzd8, G6pc1, Gadd45g, Gatd3a, Gbp2, Gcat, Gcgr, Gchfr, Gck, Gckr, Gde1, Gfra1, Gimd1, Gjc3, Gls2, Gltpd2, Glyatl1, Gne, Gnmt, Gpa33, Gphn, Gpld1, Gpr146, Gpt, Gramd1c, Grb7, Gsdmd, Gsta2, Gstm7, Gstz1, Gucy1b2, Gzma, H6pd, Hacl1, Hao2, Hbb-b1, Hdhd3, Hexim1, Hfe, Hgd, Hm13, Hnf4g, Hoga1, Hpgds, Hsd17b6, Hsd3b5, Hsd3b7, Hspb6, Hyal1, Icam2, Icoslg, Id4, Ido2, Ifi214, Ifi35, Igdcc3, Igf2bp3 (PMID 23411599)
- Igfals, Ikbke, Il11ra1, Il15ra, Il18bp, Il1r1, Il1rn, Il33, Il36b, Il6r, Inhba, Inhbc, Inhbe, Inmt, Irag2, Irf3, Irf7, Irs3, Irx1, Isg15, Itpr1, Itpr2, Ivd, Kcnn2, Kifc2, Kiss1, Klf13, Klhdc8a, Klk7, Klkb1, Krt85, Kyat1, Kyat3, Kynu, L3hypdh, Lag3, Lcn12, Ldhd, Leap2, Lect2, Lgals5, Lhpp, Lhx8, Lims2, Lin7a, Loxl4, Lrp1, Lrp3, Lrp5, Lrtm2, Lst1, Ly6c, Lynx1, Lyst, Macrod1, Mafb, Magix, Man2b1, Map2k6, Mapre3, Marco, Marveld1, Masp2, Mbl1, Mbl2, Mbp, Mccc1, Mcee, Mcf2l, Mcpt9, Mdp1, Me3, Mettl26, Mfsd2a, MFSD4B1, Mfsd4b2, Mgat4b, Mllt6, Mlxipl, Mmd2, Mocs1, Mpeg1, Mpnd, Mreg, Mri1, Mro, Mrps16, Mrps17, Ms4a6a, Msra, Msrb2, Mt1a, Mt2, Mtarc1, Mtfp1, Mug2, Mup5, Mx2, Mxd4, Mylk, N4bp2l1, Naga, Nanos2, Naprt, Napsa, Nat8, Nat8f2, Ndrg2, Ndst1, Ndst2, Ndufs7, Neurl1, Neurl2, Nfix, Nit2, Nkg7, Nlrx1, Nnmt, Notum, Npas2, Nr0b2, Nr1i2, Nr1i3, Nrbf2, Nrbp2, Nrep, Nsd2l1, Nt5c3b, Ntf3, Nupr1, Nxpe4, Nxpe5, Oaf, Oas1a, Oas1b, Oat, Obox2, Obp3, Ocel1, Olfm2, Olr35, Olr59, Omd, Oplah, Or10al27, Or10d5, Or10j27, Or11h4, Or12k5, Or2y16 (PMID 23411599)
- Or4a66b, Or52j3b, Or5af1c, Or5aq1, Or5d41b, Or9r3c, Otub2, Papss2, Paqr9, Pard3b, Pate4b, Pbx1, Pbxip1, Pc, Pccb, Pdzk1, Pdzrn3, Pemt, Pex19, Pfkfb1, Cpq, Pgls, Phf20l1, Phf8, Phtf1, Phyhd1, Pik3c2g, Pik3r1, Pklr, Pkp3, Plaat3, Plac8, Plcb1, Pld4, Pld6, Plekhb1, Plpp3, Plppr1, Plvap, Pm20d1, Pnpla5, Ppa2, Ppara, Ppargc1b, Ppif, Ppp1r3b, Ppp1r3c, Prf1, Prkaca, Prkce, Prkn, Proc, Prodh1, Prodh2, Prss32, Prss53, Prtg, Prxl2b, Psmb10, Psmb8, Ptgs1, Ptk6, Ptprd, Ptprs, Ptx3, Pxdc1, Pxmp2, Pyroxd2, Rab17, Rad54l2, Rapgef4, Rarb, Rarres1, Rbks, Rdh16, Rdh5, Rex1bd, RGD1562890, Rgs16, Rig1, Rilp, Rmdn1, Rnase11, Rnase13, Rnase4, Rnf207, Rnls, RPL36A-PS3, Rplp2l1, Rpusd3, Rsrp1, RT1-CE15, RT1-DMa, RT1-N1, RT1-O1, RT1-S3, Rtn4rl2, Rtp4, Runx1t1, Rup2, Rxra, S1pr1, Samd11, Sap25, Sardh, Sat2, Scarf1, Scfd2, Sdf2l1, Sdr42e1, Sec14l2, Sec14l4, Sec61g-ps1, Sectm1b, Septin6, Serpina11, Serpina3m, Serpina3n, Serpina4, Setsip, Sez6, Sfxn2, Sfxn5, Sh3bp5, Sh3gl3, Shf, Shisal2b, Shpk, Sil1, Slc10a1, Slc11a1, Slc13a2, Slc13a3, Slc13a4, Slc16a10, Slc16a4, Slc17a4, Slc19a2, Slc20a2, Slc22a17, Slc22a25, Slc22a4, Slc22a8, SLC22A9, Slc23a1, Slc24a2, Slc25a23, Slc25a25, Slc25a47, Slc25a48 (PMID 23411599)
- Slc26a1, Slc27a5, Slc28a2, Slc2a5, Slc30a10, Slc37a4, Slc43a1, Slc43a3, Slc46a1, Slc46a3, Slc5a4, Slc66a2, Slc6a6, Slco1a1, Slco1b2, Slco2a1, Slco2b1, Slfn3, Smco4, Smim1, Smim14, Smoc1, Smok2a, Smokxl2, Snai2, Sntg2, Socs2, Sorl1, Spetex2h, Spink1, Sptssa, Srd5a1, Srebf1, Srp72, Srsf9, St3gal3, St8sia3, St8sia6, Stac3, Stat1, Steap3, Sts, Sugct, Sulf1, Syne1, Sytl2, Taok3, Tcea3, Tceal3, Tcirg1, Tex2, Tf, Tfr2, Tgm6, Thap3, Thrsp, Tkfc, Tle2, NEWGENE_1311937, Tmem140, Tmem163, Tmem203, Tmem210, Tmem256, Tmem53, Tmprss11f, Tmprss6, Tnfsf10, Tnnt1, Tob2, Tp53i13, Tp53i3, Tp53inp2, Tpd52l3, Tppp2, Tpst1, Trhde, Trim2, Trim36, Trpm2, Trpm6, Tspan18, Tspyl4, Ttc36, Ttc6, Ttc7a, Ttll9, Tymp, Uba7, Ubd, Ugt2b37, Ulk2, Upb1, Uroc1, Usp18, Slc22a30, Vamp2, Vamp4, Veph1, Vill, Vkorc1, Vom1r24, Vom1r27, Vwce, Wbp1l, Wdr25, Wwox, Xaf1, Xkr8, Xylt1, Ypel3, Zan, Zbtb20, Zfp354a, ZFP354B, Zfp37, Zfp84, Zfp939, Zfp711, Zzef1 (PMID 23411599)
